Pathway: hexose metabolism
Organism: Solanum tuberosum (Potato)

Class: Carbohydrate metabolism

Member: Hexokinase-1, gene HXK1, UniProt O64390, EC 2.7.1.1
  a D-hexose + ATP => a D-hexose 6-phosphate + ADP + H(+) [RHEA:22740] PMID:10482667
  D-fructose + ATP => D-fructose 6-phosphate + ADP + H(+) [RHEA:16125] PMID:10482667
  D-glucose + ATP => D-glucose 6-phosphate + ADP + H(+) [RHEA:17825] PMID:10482667
  Location: Plastid, chloroplast outer membrane; Single-pass membrane protein
  Evidence for the pathway: curator inference (PMID:10482667)
Member: Hexokinase-2, gene HXK2, UniProt Q9SQ76, EC 2.7.1.1
  a D-hexose + ATP => a D-hexose 6-phosphate + ADP + H(+) [RHEA:22740] PMID:12090625
  D-fructose + ATP => D-fructose 6-phosphate + ADP + H(+) [RHEA:16125] PMID:12090625
  D-glucose + ATP => D-glucose 6-phosphate + ADP + H(+) [RHEA:17825] PMID:12090625
  Location: Plastid, chloroplast outer membrane; Single-pass membrane protein
  Evidence for the pathway: curator inference (PMID:12090625)
